Target: Plasmodium falciparum cyclin-dependent-like kinase CLK3
Class: protein
Family: Kinases (Plasmodium spp.)

Ligands:
1. TCMDC-135051 (pEC50 6.4; plasmodium berghei; PMID 31467193)
2. TCMDC-135051 (pEC50 6.9; plasmodium falciparum dd2; PMID 31467193)
3. TCMDC-135051 (pEC50 6.5; plasmodium falciparum 3d7; PMID 31467193)